MNXR118044: reaction in the MetaNetX namespace

Reaction: an apo-rhodopsin Rh1 + an 11-cis-3-hydroxyretinal-[retinoid-binding protein] = a retinoid-binding protein + a rhodopsin Rh1 + H2O
Not balanced or not checked.
Compounds:
- an apo-rhodopsin Rh1 (MNXM726497; metacycM:Apo-Rhodopsin-Rh1), C6H13N2O2*2, charge 1, SMILES [*]N[C@@H](CCCC[NH3+])C(=O)O[*]
- an 11-cis-3-hydroxyretinal-[retinoid-binding protein] (MNXM97445; metacycM:11-cis-3-hydroxyretinal-RBPs), C20H28O2*, charge 0, SMILES [*]~O=C/C=C(C)/C=C\C=C(C)\C=C\C1=C(C)CC(O)CC1(C)C
- a retinoid-binding protein (MNXM97200; metacycM:Retinoid-binding-proteins)
- a rhodopsin Rh1 (MNXM97705; metacycM:Rhodopsin-Rh1), C26H38N2O3*2, charge 0, SMILES [*]N[C@@H](CCCC/N=C/C=C(C)/C=C\C=C(C)\C=C\C1=C(C)CC(O)CC1(C)C)C(=O)O[*]
- H2O (WATER; mnx:WATER), H2O, charge 0, SMILES [H]O[H]

The same reaction in each source database:
- MetaCyc RXN-13360: an 11-cis-3-hydroxyretinal-[retinoid-binding protein] + an apo-rhodopsin Rh1 => a retinoid-binding protein + a rhodopsin Rh1 + H2O + H+
